OptFlux repository model iCyn731: Vitamin B6 metabolism
Organism: an organism that the file does not name
5 reactions and 4 genes.
The model file names no subsystems; reactions are grouped by the subsystem or pathway that their identifiers have in BiGG, VMH, KEGG or MetaCyc, so a group may be only a fragment of its pathway.

reaction | equation | compartment | EC | gene rule | PMID
rxn00208: Pyridoxamine-5'-phosphate:oxygen oxidoreductase (deaminating) | H2O + O2 + Pyridoxamine phosphate -> NH3 + H2O2 + Pyridoxal phosphate | cytosol | 1.4.3.5 | Cyan7425_1243 | -
rxn00209: Pyridoxine 5-phosphate:oxygen oxidoreductase (deaminating) | O2 + Pyridoxine phosphate <-> H2O2 + H+ + Pyridoxal phosphate | cytosol | 1.4.3.5 | Cyan7425_1243 | -
rxn01331: D-erythrose 4-phosphate:NAD+ oxidoreductase | H2O + NAD + D-Erythrose4-phosphate <-> NADH + 2 H+ + 4-Phosphoerythronate | cytosol | 1.2.1.72 | Cyan7425_0425 | -
rxn03951: NAD-dependent threonine 4-phosphate dehydrogenase | NAD + 4-(Phosphonooxy)-threonine -> NADH + H+ + 2-Amino-3-oxo-4-phosphonooxybutyrate | cytosol | 1.1.1.262 | Cyan7425_4027 | -
rxn04070: pyridoxine 5'-phosphate synthase | 1-deoxy-D-xylulose5-phosphate + 3-Amino-2-oxopropyl phosphate <-> 2 H2O + 2 H+ + Phosphate + Pyridoxine phosphate | cytosol | 2.6.99.2 | Cyan7425_4547 | -

Genes: Cyan7425_1243, Cyan7425_0425, Cyan7425_4027, Cyan7425_4547